Automatic matches of the figure's words to Homo sapiens gene names (unchecked): KIF1B, PRKN, NRF1, ZNF746

Caption: Network for the genes included in mitochondrial functioning processes. The network was built using Pathway Studio. A yellow rectangle indicates cellular process, red ellipse indicates studied genes, purple rectangle indicates disease (PD), light blue indicates cell (neuron). Arrows indicates interaction between gene and object: grey – regulation, burgundy – Genetic change, dark blue - quantitative change, green - Promoter Binding, pink – Expression, aquamarine - Cell expression.
Paper: Expression analysis of genes involved in mitochondrial biogenesis in mice with MPTP-induced model of Parkinson's disease. M.M. Rudenok, et al. Mol Genet Metab Rep. 2020 Jun;23:100584. PMC7139113, F1
Pathway figure: Network for the genes included in mitochondrial functioning processes
